Type: protein
Organism: Homo sapiens

Targets:
[this protein] up-regulates the activity of PRKN by binding; regulator modified by phosphorylation: ser65. PMID 24784582
[this protein] is a component of 60S cytosolic large ribosomal subunit (complex). PMID 25901680

Regulator: UBA52
Identifier: P62987
Protein name: Ubiquitin-ribosomal protein eL40 fusion protein